MNXR167427: reaction in the MetaNetX namespace

Reaction: reduced [NADPH--hemoprotein reductase] (MNXM1090405) + androst-4-ene-3,17-dione (MNXM730402) + O2 (MNXM735438) = oxidized [NADPH--hemoprotein reductase] (MNXM1090406) + 19-hydroxyandrost-4-ene-3,17-dione (MNXM90384) + H2O (WATER)
Not balanced or not checked.

The same reaction in each source database:
- Rhea 38199: androst-4-ene-3,17-dione + reduced [NADPH--hemoprotein reductase] + O2 = 19-hydroxyandrost-4-ene-3,17-dione + oxidized [NADPH--hemoprotein reductase] + H2O + H(+)
